# LTC4S, leukotriene C4 synthase (Homo sapiens)

Lipid-related gene in the LIPID MAPS Proteome Database (LMP002479). Gene ID 4056. UniProt Q16873.

Synonyms: -
Alternate names: leukotriene C4 synthase; LTC4 synthase
Map Location: 5q35
EC Number: 4.4.1.20
Summary: The MAPEG (Membrane Associated Proteins in Eicosanoid and Glutathione metabolism) family includes a number of human proteins, several of which are involved the production of leukotrienes. This gene encodes an enzyme that catalyzes the first step in the biosynthesis of cysteinyl leukotrienes, potent biological compounds derived from arachidonic acid. Leukotrienes have been implicated as mediators of anaphylaxis and inflammatory conditions such as human bronchial asthma. This protein localizes to the nuclear envelope and adjacent endoplasmic reticulum. [provided by RefSeq, Jul 2008]
Catalytic Activity: Leukotriene C(4) = leukotriene A(4) + glutathione.
Disease: Note=LTC4 synthase deficiency is associated with a neurometabolic developmental disorder characterized by muscular hypotonia, psychomotor retardation, failure to thrive, and microcephaly.
Function: Catalyzes the conjugation of leukotriene A4 with reduced glutathione to form leukotriene C4.
Similarity: Belongs to the MAPEG family.
Subcellular Location: Nucleus outer membrane; Multi-pass membrane protein. Endoplasmic reticulum membrane; Multi-pass membrane protein.
Subunit: Homotrimer. Interacts with ALOX5AP and ALOX5. {ECO
Tissue Specificity: Detected in lung, platelets and the myelogenous leukemia cell line KG-1 (at protein level). LTC4S activity is present in eosinophils, basophils, mast cells, certain phagocytic mononuclear cells, endothelial cells, vascular smooth muscle cells and platelets.
Reactome pathways: Synthesis of 5-eicosatetraenoic acids; Synthesis of Leukotrienes (LT) and Eoxins (EX); Synthesis of Lipoxins (LX)
GO function: enzyme activator activity (IEA); glutathione peroxidase activity (IBA); glutathione transferase activity (IBA); leukotriene-C4 synthase activity (IDA); lipid binding (IDA)
GO process: arachidonic acid metabolic process (TAS); leukotriene biosynthetic process (IBA); leukotriene metabolic process (IDA); lipoxin metabolic process (TAS); lipoxygenase pathway (TAS); oxidation-reduction process (IBA); small molecule metabolic process (TAS)
GO component: endoplasmic reticulum (IDA); integral component of membrane (TAS); intracellular membrane-bounded organelle (TAS); nuclear envelope (IDA)
Domains: 5-lipoxygenase-activating protein; FLAP/GST2/LTC4S, conserved site; Membrane associated eicosanoid/glutathione metabolism-like domain; Membrane-associated, eicosanoid/glutathione metabolism (MAPEG) protein